# Amir_6997 - Frankineae/Propionibacterineae/Pseudonocardiaceae

Organism: Frankineae/Propionibacterineae/Pseudonocardiaceae
Source: RegPrecise 3
Regulator type: Transcription factor
Genomes: Nocardioides sp. JS614 (1 genes); Saccharopolyspora erythraea NRRL 2338 (6 genes); Actinosynnema mirum DSM 43827 (7 genes); Nakamurella multipartita DSM 44233 (4 genes)
Most common sites: AATTGTTGAACAATC, GATTGTTCAACAATT, GGTTGTTGAACAATC, GATCGTCGCGCAACT, GATTGTTCAACAACC, GATTGTTCAACAATC

Regulated gene orthologs, most conserved first:
- Amir_6997 (Transcriptional regulator, GntR family): 4 of 4 genomes (Noca_0048, SACE_1548, Amir_6997, Namu_4799)
- alhA (Putative allophanate hydrolase 2, subunit 1 (EC 3.5.1.54)): 3 of 4 genomes (SACE_1551, Amir_6832, Namu_4801)
- alhB (Putative allophanate hydrolase 2, subunit 2 (EC 3.5.1.54)): 3 of 4 genomes (SACE_1552, Amir_6834, Namu_4802)
- COG4336 (hypothetical protein possibly connected to lactam utilization and allophanate hydrolase): 2 of 4 genomes (SACE_1553, Amir_5735)
- COG2814 (Major facilitator superfamily transporter): 2 of 4 genomes (Amir_5734, Namu_4803)
- COG1914 (Mn2+ and Fe2+ transporters of the NRAMP family): 1 of 4 genomes (SACE_1549)
- COG1540 (Uncharacterized proteins, homologs of lactam utilization protein B): 1 of 4 genomes (SACE_1550)
- Amir_6996 (putative secreted protein): 1 of 4 genomes (Amir_6996)

Regulator family: GntR/Others
